TRAILR (TRAIL receptors)
Signalling relations curated in SPIKE. Organism: Homo sapiens.
Tumor necrosis factor (TNF)-related apoptosis,inducing
ligand receptors

Family with members: TNFRSF10A, TNFRSF10B, TNFRSF10C, TNFRSF10D, TNFRSF11B